Organism: Campylobacter hominis (strain ATCC BAA-381 / DSM 21671 / CCUG 45161 / LMG 19568 / NCTC 13146 / CH001A)

Sub-pathway: (S)-tetrahydrodipicolinate from L-aspartate
Step 3 of 4: 4-hydroxy-tetrahydrodipicolinate synthase, gene dapA (CHAB381_0583), UniProt A7I0Y0, EC 4.3.3.7
  L-aspartate 4-semialdehyde + pyruvate = (2S,4S)-4-hydroxy-2,3,4,5-tetrahydrodipicolinate + H2O + H(+) [RHEA:34171]
  Location: Cytoplasm
  Evidence for the pathway: by sequence model
Step 4 of 4: 4-hydroxy-tetrahydrodipicolinate reductase, gene dapB (CHAB381_1358), UniProt A7I316, EC 1.17.1.8
  (S)-2,3,4,5-tetrahydrodipicolinate + NAD(+) + H2O = (2S,4S)-4-hydroxy-2,3,4,5-tetrahydrodipicolinate + NADH + H(+) [RHEA:35323]
  (S)-2,3,4,5-tetrahydrodipicolinate + NADP(+) + H2O = (2S,4S)-4-hydroxy-2,3,4,5-tetrahydrodipicolinate + NADPH + H(+) [RHEA:35331]
  Location: Cytoplasm
  Function: Catalyzes the conversion of 4-hydroxy-tetrahydrodipicolinate (HTPA) to tetrahydrodipicolinate.
  Evidence for the pathway: by sequence model

Sub-pathway: LL-2,6-diaminopimelate from (S)-tetrahydrodipicolinate (succinylase route)
Step 3 of 3: Succinyl-diaminopimelate desuccinylase, gene dapE (CHAB381_0240), UniProt A7I005, EC 3.5.1.18
  N-succinyl-(2S,6S)-2,6-diaminopimelate + H2O = (2S,6S)-2,6-diaminopimelate + succinate [RHEA:22608]
  Cofactors: Zn(2+), Co(2+)
  Evidence for the pathway: by sequence model

Pathway: L-lysine biosynthesis via DAP pathway (amino-acid biosynthesis) in Campylobacter hominis (strain ATCC BAA-381 / DSM 21671 / CCUG 45161 / LMG 19568 / NCTC 13146 / CH001A).
